rhodoquinone-10 biosynthesis

Source: MetaCyc pathway diagram

Processes:
1. H2O + ubiquinone-10 + ammonium => rhodoquinone-10 + CO2

Identifier: PWY-5888
